Organism: Homo sapiens

Regulation collected from pathway and interaction resources:
CRY1 (Cryptochrome-1) inhibits [this complex] [SIGNOR; PMID 20817722]
CRY2 (Cryptochrome-2) inhibits [this complex] [SIGNOR; PMID 20817722]
PER1 (Period circadian protein homolog 1) inhibits [this complex] [SIGNOR; PMID 20817722]
PER2 (Period circadian protein homolog 2) inhibits [this complex] [SIGNOR; PMID 20817722]

Intercellular roles and location: intracellular

Target: CLOCK+NPAS2
Identifier: complex of O15516_Q99743